Organism: Mus musculus
Source: PhosphoSitePlus disease-associated sites

Proteins with increased modification (1):
- Golga3 (golgin A3): S174-p increased; S385-p increased; PMID 17888676

Disease: ischemia
